Naltrexone
KEGG compound C07253

Properties:
- Formula: C20H23NO4
- Exact mass: 341.1627
- Mol weight: 341.40

Comment:
- Same as: D05113

Cross-references:
- CAS: 16590-41-3
- PubChem: 9462
- NIKKAJI: J9.044A
